Organism: Pelodictyon phaeoclathratiforme (strain DSM 5477 / BU-1)

Sub-pathway: S-adenosyl-L-methionine from L-methionine
Step 1 of 1: S-adenosylmethionine synthase, gene metK (Ppha_2094), UniProt B4SD42, EC 2.5.1.6
  L-methionine + ATP + H2O = S-adenosyl-L-methionine + phosphate + diphosphate [RHEA:21080]
  Cofactors: Mg(2+), K(+)
  Location: Cytoplasm
  Function: Catalyzes the formation of S-adenosylmethionine (AdoMet) from methionine and ATP. The overall synthetic reaction is composed of two sequential steps, AdoMet formation and the subsequent tripolyphosphate hydrolysis which occurs prior to release of AdoMet from the enzyme.
  Evidence for the pathway: by sequence model

Pathway: S-adenosyl-L-methionine biosynthesis (amino-acid biosynthesis) in Pelodictyon phaeoclathratiforme (strain DSM 5477 / BU-1).
